Subunit: LTC4S
Organism: Homo sapiens

Complexes listed under this subunit:
- LTC4_byLTC4S: LTC4S x12 [CellPhoneDB, PDB; PDB:6r7d, PDB:2pno]